# Familial Partial Lipodystrophy, Type 3
Organism: Homo sapiens
Source: DisGeNet, disease

Members (8):
- AKT2, CAV1, CIDEC, LIPE, LMNA, PLIN1, PPARG, PPP1R3A